A KEGG ortholog group

Functional classification
KEGG Orthology (KO) > Brite Hierarchies > Protein families: genetic information processing > Spliceosome
Spliceosome > Other splicing related proteins > Spliceosome associated proteins (SAPs) > Other SAPs

This ortholog is cyclin L.
KEGG ortholog K23966
Symbol: CCNL

Genes in model organisms
Homo sapiens (human): CCNL1, CCNL2
Mus musculus (house mouse): Ccnl2, Ccnl1
Drosophila melanogaster (fruit fly): CG16903
Caenorhabditis elegans (nematode): cyl-1
Arabidopsis thaliana (thale cress): RCY1
Rattus norvegicus (rat): Ccnl1, Ccnl2
Danio rerio (zebrafish): ccnl1b, ccnl1a
Schizosaccharomyces pombe (fission yeast): lcp1
Oryza sativa japonica (Japanese rice): CYCL1-1

References
Dickinson LA et al. Cyclin L is an RS domain protein involved in pre-mRNA splicing. J Biol Chem 277:25465-73 (2002) doi:10.1074/jbc.M202266200
Yang L et al. Cyclin L2, a novel RNA polymerase II-associated cyclin, is involved in pre-mRNA splicing and induces apoptosis of human hepatocellular carcinoma cells. J Biol Chem 279:11639-48 (2004) doi:10.1074/jbc.M312895200
